Polypeptide chain elongation in Enterobacter sp. (strain 638)

Class: Protein biosynthesis

Member: Elongation factor P, gene efp (Ent638_0333), UniProt A4W5P1
  Location: Cytoplasm
  Function: Involved in peptide bond synthesis. Alleviates ribosome stalling that occurs when 3 or more consecutive Pro residues or the sequence PPG is present in a protein, possibly by augmenting the peptidyl transferase activity of the ribosome. Modification of Lys-34 is required for alleviation.
  Evidence for the pathway: by sequence model
Member: Elongation factor protein EfpL, gene efpL (Ent638_2766), UniProt A4WCK1
  Location: Cytoplasm
  Function: Involved in peptide bond synthesis. Alleviates ribosome stalling at di-proline-containing sequences; in rare cases stalled nascent peptides lacking di-Pro can also be rescued.
  Evidence for the pathway: by sequence model
